Paper: PMC7154774
Pathway figure: A) Sorbicillinol biosynthetic pathway
